Reaction: Uracil + CO2 + succinate + 2-deoxy-D-ribono-1,4-lactone = 2-oxoglutarate + 2'-deoxyuridine + O2
Mass and charge balanced.
Compounds:
- Uracil (MNXM1368457; seedM:cpd00092), C4H4N2O2, charge 0, SMILES O=C1CC=NC(=O)N1
- CO2 (MNXM13; chebi:16526), CO2, charge 0, SMILES O=C=O
- succinate (MNXM25; chebi:30031), C4H4O4, charge -2, SMILES O=C([O-])CCC(=O)[O-]
- 2-deoxy-D-ribono-1,4-lactone (MNXM4286; chebi:17281), C5H8O4, charge 0, SMILES O=C1C[C@H](O)[C@@H](CO)O1
- 2-oxoglutarate (MNXM1368744; chebi:16810), C5H4O5, charge -2, SMILES O=C([O-])CCC(=O)C(=O)[O-]
- 2'-deoxyuridine (MNXM492; chebi:16450), C9H12N2O5, charge 0, SMILES O=C1C=CN([C@H]2C[C@H](O)[C@@H](CO)O2)C(=O)N1
- O2 (MNXM735438; chebi:15379), O2, charge 0, SMILES O=O

The same reaction in each source database:
- ModelSEED: O2 + 2-Oxoglutarate + Deoxyuridine = CO2 + Succinate + Uracil + Deoxyribonolactone

Names: 2-Deoxyuridine,2-Oxoglutarate:oxygen oxidoreductase (1'-hydroxylating); (1'-hydroxylating); 2'-deoxyuridine,2-oxoglutarate:oxygen oxidoreductase (1'-hydroxylating); 2-Deoxyuridine,2-Oxoglutarate:oxygen oxidoreductase; R02486; deoxyuridine-uridine 1'-dioxygenase; pyrimidine-deoxynucleoside 1'-dioxygenase
EC numbers: 1.14.11.10 (pyrimidine-deoxynucleoside 1'-dioxygenase)
Source identifiers: ModelSEED rxn01801
MetaNetX MNXR195688
